Reaction: H+ + NADPH + O2 + 5-Hydroxymarmesin <-> H2O + Acetone + Bergaptol + NADP+ (SABIO-RK)

Ammi majus: psoralen synthas (EC 1.14.14.141), CYP71AJ1 (Q6QNI4). Source: Molecular cloning and functional characterization of psoralen synthase, the first committed monooxygenase of furanocoumarin biosynthesis (PMID 17068340).
  - 5-Hydroxymarmesin + H+ + O2 + NADPH => Acetone + H2O + Bergaptol + NADP+
  values for mutant N-terminal 37 residues replaced by corresponding 33-residue membrane anchor region of CYP73A1, pH 7.0, 27.0 °C: Km(5-Hydroxymarmesin) 2.93e-05 M, kcat(5-Hydroxymarmesin) 2.383 s^-1, kcat/Km(5-Hydroxymarmesin) 8.167e+04 M^-1 s^-1
Apium graveolens: psoralen synthas (EC 1.14.14.141), CYP71AJ2 (C0SJS4). Source: Isolation and functional characterization of CYP71AJ4 encoding for the first P450 monooxygenase of angular furanocoumarin biosynthesis (PMID 19098286).
  - 5-Hydroxymarmesin + O2 + NADPH + H+ => H2O + Acetone + NADP+ + Bergaptol; tissue leaf
Pastinaca sativa: psoralen synthas (EC 1.14.14.141), CYP71AJ3 (C0SJS2). Source: Isolation and functional characterization of CYP71AJ4 encoding for the first P450 monooxygenase of angular furanocoumarin biosynthesis (PMID 19098286).
  - O2 + H+ + NADPH + 5-Hydroxymarmesin => Bergaptol + H2O + Acetone + NADP+; tissue leaf